S-adenosyl-L-methionine biosynthesis in Acinetobacter baumannii (strain ATCC 17978 / DSM 105126 / CIP 53.77 / LMG 1025 / NCDC KC755 / 5377)

Class: Amino-acid biosynthesis

Sub-pathway: S-adenosyl-L-methionine from L-methionine
Step 1 of 1: S-adenosylmethionine synthase, gene metK (A1S_1519), UniProt A3M4V2, EC 2.5.1.6
  L-methionine + ATP + H2O = S-adenosyl-L-methionine + phosphate + diphosphate [RHEA:21080]
  Cofactors: Mg(2+), K(+)
  Location: Cytoplasm
  Function: Catalyzes the formation of S-adenosylmethionine (AdoMet) from methionine and ATP. The overall synthetic reaction is composed of two sequential steps, AdoMet formation and the subsequent tripolyphosphate hydrolysis which occurs prior to release of AdoMet from the enzyme.
  Evidence for the pathway: by sequence model
